Pathway: isopentenyl diphosphate biosynthesis via DXP pathway
Organism: Ruminiclostridium cellulolyticum (strain ATCC 35319 / DSM 5812 / JCM 6584 / H10) (Clostridium cellulolyticum)

Class: Isoprenoid biosynthesis

Sub-pathway: isopentenyl diphosphate from 1-deoxy-D-xylulose 5-phosphate
Step 1 of 6: 1-deoxy-D-xylulose 5-phosphate reductoisomerase, gene dxr (Ccel_0449), UniProt B8I6D9, EC 1.1.1.267
  1-deoxy-D-xylulose 5-phosphate + NADPH + H(+) => 2-C-methyl-D-erythritol 4-phosphate + NADP(+) [RHEA:13717]
  Cofactors: Mg(2+), Mn(2+)
  Function: Catalyzes the NADPH-dependent rearrangement and reduction of 1-deoxy-D-xylulose-5-phosphate (DXP) to 2-C-methyl-D-erythritol 4-phosphate (MEP).
  Evidence for the pathway: by sequence model
Step 5 of 6: 4-hydroxy-3-methylbut-2-en-1-yl diphosphate synthase (flavodoxin), gene ispG (Ccel_0451), UniProt B8I6E1, EC 1.17.7.3
  (2E)-4-hydroxy-3-methylbut-2-enyl diphosphate + oxidized [flavodoxin] + H2O + 2 H(+) = 2-C-methyl-D-erythritol 2,4-cyclic diphosphate + reduced [flavodoxin] [RHEA:43604]
  Cofactors: [4Fe-4S] cluster
  Evidence for the pathway: by sequence model
